Pathway: L-isoleucine biosynthesis
Organism: Salinispora arenicola (strain CNS-205)

Class: Amino-acid biosynthesis

Sub-pathway: L-isoleucine from 2-oxobutanoate
Step 2 of 4: Ketol-acid reductoisomerase (NADP(+)), gene ilvC (Sare_1125), UniProt A8M5F9, EC 1.1.1.86
  (2R)-2,3-dihydroxy-3-methylbutanoate + NADP(+) = (2S)-2-acetolactate + NADPH + H(+) [RHEA:22068]
  (2R,3R)-2,3-dihydroxy-3-methylpentanoate + NADP(+) = (S)-2-ethyl-2-hydroxy-3-oxobutanoate + NADPH + H(+) [RHEA:13493]
  Cofactors: Mg(2+)
  Evidence for the pathway: by sequence model
Step 3 of 4: Dihydroxy-acid dehydratase, gene ilvD (Sare_1121), UniProt A8M5F5, EC 4.2.1.9
  (2R)-2,3-dihydroxy-3-methylbutanoate => 3-methyl-2-oxobutanoate + H2O [RHEA:24809]
  (2R,3R)-2,3-dihydroxy-3-methylpentanoate => (S)-3-methyl-2-oxopentanoate + H2O [RHEA:27694]
  Cofactors: [2Fe-2S] cluster, Mg(2+)
  Evidence for the pathway: by sequence model
